CLPB (ClpB caseinolytic peptidase B homolog (E. coli))
Signalling relations curated in SPIKE. Organism: Homo sapiens.

Interacts with: SMAD9 (Y2H) [PMID 15231748]